ATP6AP1: pathway-derived functional interactions
Reactome functional interaction network. Organism: Homo sapiens.

- ATP6AP1 is functionally linked, without direction, to [same complex, shared input] ATP6V0A1, ATP6V0A2, ATP6V0A4, ATP6V0B, ATP6V0C, ATP6V0D1, ATP6V0D2, ATP6V0E1, ATP6V0E2, ATP6V1A, ATP6V1B1, ATP6V1B2, ATP6V1C1, ATP6V1C2, ATP6V1D, ATP6V1E1, ATP6V1E2, ATP6V1F, ATP6V1G1, ATP6V1G2, ATP6V1G3, ATP6V1H, TCIRG1.